3-oxooctadecanoyl-[ACP] + NADPH + H(+) = (3R)-hydroxyoctadecanoyl-[ACP] + NADP(+)
Rhea reaction RHEA:41920

Participants:
- 3-oxooctadecanoyl-[ACP]: GENERIC:9653; reactive part O-(S-3-oxooctadecanoylpantetheine-4'-phosphoryl)-L-serine residue (CHEBI:78487)
- NADPH [NADPH(4−)]: CHEBI:57783; formula C21H26N7O17P3, charge -4; SMILES NC(=O)C1=CN([C@@H]2O[C@H](COP(=O)([O-])OP(=O)([O-])OC[C@H]3O[C@@H](n4cnc5c(N)ncnc54)[C@H](OP(=O)([O-])[O-])[C@@H]3O)[C@@H](O)[C@H]2O)C=CC1
- H(+) [hydron]: CHEBI:15378; formula H, charge 1; SMILES [H+]
- (3R)-hydroxyoctadecanoyl-[ACP]: GENERIC:9654; reactive part O-(S-3R-hydroxyoctadecanoylpantetheine-4'-phosphoryl)-L-serine residue (CHEBI:78488)
- NADP(+) [NADP(3−)]: CHEBI:58349; formula C21H25N7O17P3, charge -3; SMILES NC(=O)c1ccc[n+]([C@@H]2O[C@H](COP(=O)([O-])OP(=O)([O-])OC[C@H]3O[C@@H](n4cnc5c(N)ncnc54)[C@H](OP(=O)([O-])[O-])[C@@H]3O)[C@@H](O)[C@H]2O)c1
Reaction SMILES (left to right): *N[C@@H](COP(=O)([O-])OCC(C)(C)[C@@H](O)C(=O)NCCC(=O)NCCSC(=O)CC(=O)CCCCCCCCCCCCCCC)C(*)=O.NC(=O)C1=CN([C@@H]2O[C@H](COP(=O)([O-])OP(=O)([O-])OC[C@H]3O[C@@H](N4C=NC5=C4N=CN=C5N)[C@H](OP(=O)([O-])[O-])[C@@H]3O)[C@@H](O)[C@H]2O)C=CC1.[H+]>>*N[C@@H](COP(=O)([O-])OCC(C)(C)[C@@H](O)C(=O)NCCC(=O)NCCSC(=O)C[C@H](O)CCCCCCCCCCCCCCC)C(*)=O.NC(=O)C1=CC=C[N+]([C@@H]2O[C@H](COP(=O)([O-])OP(=O)([O-])OC[C@H]3O[C@@H](N4C=NC5=C4N=CN=C5N)[C@H](OP(=O)([O-])[O-])[C@@H]3O)[C@@H](O)[C@H]2O)=C1
Status: approved, chemically balanced.

Enzymes curated in Swiss-Prot (5 proteins, 5 organisms):
- Homo sapiens (Human): FASN, Fatty acid synthase (P49327; physiological direction left-to-right; experimental; PMID:7567999, PMID:8962082)
- Bos taurus (Bovine): FASN, Fatty acid synthase (Q71SP7; physiological direction left-to-right; by similarity)
- Gallus gallus (Chicken): FASN, Fatty acid synthase (P12276; physiological direction left-to-right; by similarity)
- Mus musculus (Mouse): Fasn, Fatty acid synthase (P19096; physiological direction left-to-right; by similarity)
- Rattus norvegicus (Rat): Fasn, Fatty acid synthase (P12785; physiological direction left-to-right; by similarity)

Literature: PMID:7567999, PMID:8962082
